Pigw, phosphatidylinositol glycan anchor biosynthesis, class W (Rattus norvegicus)
============================================================

Lipid-related gene in the LIPID MAPS Proteome Database (LMP013548). Gene ID 378774. UniProt Q7TSN4.

Map Location: 10q26
EC Number: 2.3.-.-;
Summary: inositol acetyltransferase enzyme [RGD, Feb 2006]
Function: Probable acetyltransferase, which acetylates the inositol ring of phosphatidylinositol during biosynthesis of GPI- anchor. Acetylation during GPI-anchor biosynthesis is not essential for the subsequent mannosylation and is usually removed soon after the attachment of GPIs to proteins
Pathway: Glycolipid biosynthesis; glycosylphosphatidylinositol- anchor biosynthesis.
Similarity: Belongs to the PIGW family
Subcellular Location: Endoplasmic reticulum membrane ; Multi-pass membrane protein .
KEGG pathways: Glycosylphosphatidylinositol(GPI)-anchor biosynthesis; GPI-anchor biosynthesis, core oligosaccharide; Metabolic pathways
GO function: transferase activity, transferring acyl groups (IEA)
GO process: GPI anchor biosynthetic process (IEA)
GO component: endoplasmic reticulum membrane (IEA); integral component of membrane (IEA)
Domains: GWT1